MNXR172088: reaction in the MetaNetX namespace

Reaction: Actin dimer (MNXM1099627) + ADP (MNXM40333) + phosphate (MNXM9) = 2 Actin (MNXM164500) + ATP (MNXM3)
Not balanced or not checked.
Compounds:
- Actin dimer (MNXM1099627; sabiorkM:29950)
- ADP (MNXM40333; chebi:456216), C10H12N5O10P2, charge -3, SMILES NC1=NC=NC2=C1N=CN2[C@@H]1O[C@H](COP(=O)([O-])OP(=O)([O-])[O-])[C@@H](O)[C@H]1O
- phosphate (MNXM9; chebi:43474), HO4P, charge -2, SMILES [H]OP(=O)([O-])[O-]
- Actin (MNXM164500; sabiorkM:20809)
- ATP (MNXM3; chebi:30616), C10H12N5O13P3, charge -4, SMILES NC1=NC=NC2=C1N=CN2[C@@H]1O[C@H](COP(=O)([O-])OP(=O)([O-])OP(=O)([O-])[O-])[C@@H](O)[C@H]1O
EC numbers: 6.3.2

The same reaction in each source database:
- SABIO-RK 14190: ATP + 2 Actin = ADP + Phosphate + Actin dimer
